MNXR187602: reaction in the MetaNetX namespace

Reaction: an N-acyl-beta-D-glucosyl-(1<->1')-sphinganine + a sterol = CPD3DJ-82 + a sterol 3-glucoside
Not balanced or not checked.

The same reaction in each source database:
- ModelSEED rxn47727: CPD3DJ-82 + O-Glucosylsterols = Sterols + Glucosyl-acyl-sphinganines
